Causal activity model. Organism: Rattus norvegicus.

1. galactosylgalactosylxylosylprotein 3-beta-glucuronosyltransferase activity, enabled by B3gat2 [PMID 10358066, PMID 16543228]
   occurs in: Golgi apparatus [PMID 16543228]

Gene products: B3gat2

Model: B3gat2 (RGD:620903)